Text mining of the figure suggests these Homo sapiens genes: ARAP1, CDC20, TF, INS, ACE2, 110740339, CCR4

Caption: The protein components of the pheromone response network constructed by the PCST approach. Note that the canonical pheromone response pathway (enclosed by dashed lines) is but a small component of the broad cellular changes revealed by applying the algorithm to the mass spectrometry and expression data. For clarity the differentially transcribed genes included in the network are not presented. Functional groups based on GO annotation are outlined with red boxes. PKC, protein kinase C; TF with phos. site, transcription factor with at least one differentially phosphorylated sites; TF with no phos. site, transcription factor with no differentially phosphorylated sites; non-TF protein with phos. site, a protein that is not a transcription factor and with at least one differentially phosphorylated sites; non-TF with no phos. site, a protein that is not a transcription factor and with no differentially phosphorylated sites. Image reproduced with permission from ().
Paper: Swimming upstream: identifying proteomic signals that drive transcriptional changes using the interactome and multiple “-omics” datasets. Shao-shan Carol Huang, et al. Methods Cell Biol. ;110:10.1016/B978-0-12-388403-9.00003-5. PMC3870464, Figure 2
Pathway figure: Protein components of the pheromone response network constructed by the PCST approach
